Organism: Shigella dysenteriae serotype 1 (strain Sd197)

Member: Bifunctional polymyxin resistance protein ArnA, gene arnA (SDY_2451), UniProt Q32DT3, EC 2.1.2.13, 1.1.1.305
  UDP-alpha-D-glucuronate + NAD(+) = UDP-beta-L-threo-pentopyranos-4-ulose + CO2 + NADH [RHEA:24702]
  UDP-4-amino-4-deoxy-beta-L-arabinose + (6R)-10-formyltetrahydrofolate = UDP-4-deoxy-4-formamido-beta-L-arabinose + (6S)-5,6,7,8-tetrahydrofolate + H(+) [RHEA:24706]
  Function: Bifunctional enzyme that catalyzes the oxidative decarboxylation of UDP-glucuronic acid (UDP-GlcUA) to UDP-4-keto-arabinose (UDP-Ara4O) and the addition of a formyl group to UDP-4-amino-4-deoxy-L-arabinose (UDP-L-Ara4N) to form UDP-L-4-formamido-arabinose (UDP-L-Ara4FN). The modified arabinose is attached to lipid A and is required for resistance to polymyxin and cationic antimicrobial peptides.
  Evidence for the pathway: by sequence model
Member: Undecaprenyl-phosphate 4-deoxy-4-formamido-L-arabinose transferase, gene arnC (SDY_2450), UniProt Q32DT4, EC 2.4.2.53
  UDP-4-deoxy-4-formamido-beta-L-arabinose + di-trans,octa-cis-undecaprenyl phosphate = 4-deoxy-4-formamido-alpha-L-arabinopyranosyl di-trans,octa-cis-undecaprenyl phosphate + UDP [RHEA:27722]
  Location: Cell inner membrane; Multi-pass membrane protein
  Function: Catalyzes the transfer of 4-deoxy-4-formamido-L-arabinose from UDP to undecaprenyl phosphate. The modified arabinose is attached to lipid A and is required for resistance to polymyxin and cationic antimicrobial peptides.
  Evidence for the pathway: by sequence model
Member: Probable 4-deoxy-4-formamido-L-arabinose-phosphoundecaprenol deformylase ArnD, gene arnD (SDY_2452), UniProt Q32DT2, EC 3.5.1.n3
  4-deoxy-4-formamido-alpha-L-arabinopyranosyl di-trans,octa-cis-undecaprenyl phosphate + H2O = 4-amino-4-deoxy-alpha-L-arabinopyranosyl di-trans,octa-cis-undecaprenyl phosphate + formate [RHEA:27734]
  Evidence for the pathway: by sequence model
Member: Probable 4-amino-4-deoxy-L-arabinose-phosphoundecaprenol flippase subunit ArnE, gene arnE (SDY_2453.1), UniProt P0CB30
  Location: Cell inner membrane; Multi-pass membrane protein
  Function: Translocates 4-amino-4-deoxy-L-arabinose-phosphoundecaprenol (alpha-L-Ara4N-phosphoundecaprenol) from the cytoplasmic to the periplasmic side of the inner membrane.
  Evidence for the pathway: by sequence model
Member: Probable 4-amino-4-deoxy-L-arabinose-phosphoundecaprenol flippase subunit ArnF, gene arnF (SDY_2454), UniProt Q32DT0
  Location: Cell inner membrane; Multi-pass membrane protein
  Function: Translocates 4-amino-4-deoxy-L-arabinose-phosphoundecaprenol (alpha-L-Ara4N-phosphoundecaprenol) from the cytoplasmic to the periplasmic side of the inner membrane.
  Evidence for the pathway: by sequence model
Member: 2-dehydro-3-deoxyphosphooctonate aldolase, gene kdsA (SDY_1264), UniProt Q32GZ2, EC 2.5.1.55
  D-arabinose 5-phosphate + phosphoenolpyruvate + H2O = 3-deoxy-alpha-D-manno-2-octulosonate-8-phosphate + phosphate [RHEA:14053]
  Location: Cytoplasm
  Evidence for the pathway: by sequence model
Member: 3-deoxy-manno-octulosonate cytidylyltransferase, gene kdsB (SDY_2340), UniProt Q32E38, EC 2.7.7.38
  3-deoxy-alpha-D-manno-oct-2-ulosonate + CTP = CMP-3-deoxy-beta-D-manno-octulosonate + diphosphate [RHEA:23448]
  Location: Cytoplasm
  Function: Activates KDO (a required 8-carbon sugar) for incorporation into bacterial lipopolysaccharide in Gram-negative bacteria.
  Evidence for the pathway: by sequence model

Pathway: lipopolysaccharide biosynthesis (bacterial outer membrane biogenesis) in Shigella dysenteriae serotype 1 (strain Sd197).
